Intestinal epithelial cell development enabled by myo1b Drer
Organism: Danio rerio
Type: Gene Ontology causal activity model
Gene products: myo1b

Activities:
1. activity of myo1b [mutant phenotype: PMID 39636728]
   is causally upstream of or within intestinal epithelial cell development [mutant phenotype: PMID 39636728]